Molecular checkpoints of distorted autophagy pathways in lupus nephritis
Cell Type-Specific Mechanistic Target of Rapamycin-Dependent Distortion of Autophagy Pathways in Lupus Nephritis. Tiffany Caza, et al. Transl Res. ;245:55-81. PMC9240418, F6

The process and main regulatory mechanisms of autophagy. The process of autophagy starts with cytoplasmic material being engulfed by double membranes with the formation of cup-like structure called the phagophore to the conversion into double membrane vesicles called the autophagosomes. The mTOR pathway and the AMP- activated Kinase (AMPK) are key determinants of autophagy activation. The process if finely regulated by autophagy-related proteins (ATG) that assemble into several complexes : Unc-51-Like Kinase (ULK1), PI3K nucleation complex and the phosphatidinol 3 phosphate binding complex. Together, they direct the distribution of the autophagy machinery allowing the formation of the autophagosome. LC3 is cleaved into LC3-I by ATG4 which is then conjugated to phosphatidylethanolamine to form LC3-II. This complex gets incorporated into autophagosome and binds with receptors harboring LC3 containing motifs. Both macroautophagy and LC3-associated autophagy can impact mitophagy, of which is largely deficient in SLE, but dependent on the energy requirements of effector cell types.

Text mining of the figure suggests these Homo sapiens genes: ATG14, ATG16L1, ATG12, ATG5, PINK1, PRKN, ULK1, ATG101, MTOR, ATG13, ATG7, ATG3
